Ortholog: transcription initiation factor TFII-I
KEGG ortholog K03121
Symbol: TFII-I, GTF2I

Pathways
* Basal transcription factors (map03022)
* cGMP-PKG signaling pathway (map04022)

Diseases
* Williams-Beuren syndrome (H01439)

Functional classification
* KEGG Orthology (KO) > Brite Hierarchies > Protein families: genetic information processing > Transcription machinery
* KEGG Orthology (KO) > Brite Hierarchies > Protein families: genetic information processing > Chromosome and associated proteins
* Transcription machinery > Eukaryotic type > RNA polymerase II system > Other transcription-related factors > Others
* Chromosome and associated proteins > Eukaryotic type > Histone modification proteins > HDAC complexes > BRAF-HDAC complex

Genes in model organisms
* Homo sapiens (human): GTF2I, GTF2IRD1
* Mus musculus (house mouse): Gtf2i
* Rattus norvegicus (rat): Gtf2ird1, Gtf2i
* Danio rerio (zebrafish): gtf2ird1

References
* Egloff AM and Desiderio S. Identification of phosphorylation sites for Bruton's tyrosine kinase within the transcriptional regulator BAP/TFII-I. J Biol Chem 276:27806-15 (2001) doi:10.1074/jbc.M103692200
